Reactions and enzymes of one metabolic pathway
1. L-threo-3-methylaspartate = L-glutamate
   enzyme: methylaspartate mutase (EC 5.4.99.1)
   note: natural substrates
   ids: KEGG R00262; MetaCyc METHYLASPARTATE-MUTASE-RXN; SABIO-RK 767; BRENDA BR33
2. L-threo-3-Methylaspartate + 2-Oxoglutarate <=> Methyloxaloacetate + L-Glutamate
   enzyme: no enzyme assigned;  (EC 2.6.1)
   note: natural substrates
   ids: KEGG R04269; MetaCyc RXN-7751
3. L-isoleucine + 2-oxoglutarate = 3-methyl-2-oxopentanoate + L-glutamate
   enzyme: branched-chain-amino-acid transaminase (EC 2.6.1.42) [Homo sapiens BCAT1, BCAT2; Mus musculus Bcat1, Bcat2; Saccharomyces cerevisiae S288C BAT1, BAT2; Escherichia coli K-12 ilvE; Arabidopsis thaliana BCAT1, BCAT2, BCAT3, BCAT5, BCAT6; Bacillus subtilis subsp. subtilis str. 168 ilvE, ilvK]; 2-aminohexanoate transaminase (EC 2.6.1.67); (R)-amine:2-oxo acid transaminase (EC 2.6.1.B21)
   note: Also acts on L-leucine and L-valine.; natural substrates
   ids: KEGG R02199; MetaCyc BRANCHED-CHAINAMINOTRANSFERILEU-RXN; SABIO-RK 2171,9086; BRENDA BS356522,BS452227
4. pyruvate + 2-oxobutyrate = (S)-acetohydroxybutyrate + CO2
   enzyme: acetolactate synthase (EC 2.2.1.6) [Saccharomyces cerevisiae S288C ILV2; Escherichia coli K-12 ilvB, ilvG, ilvH, ilvI, ilvM, ilvN; Arabidopsis thaliana ALS; Bacillus subtilis subsp. subtilis str. 168 ilvB, ilvH, alsS]
   note: TPP-dependent enzymatic reaction (R00014+R04673); natural substrates
   ids: KEGG R08648; MetaCyc ACETOOHBUTSYN-RXN; SABIO-RK 6688; BRENDA BS386670
5. 3-methyloxaloacetate = 2-oxobutanoate + CO2
   enzyme: no enzyme assigned; oxaloacetate decarboxylase (EC 4.1.1.112) [Homo sapiens FAHD1; Mus musculus Fahd1; Saccharomyces cerevisiae S288C YER010C; Escherichia coli K-12 eda; Arabidopsis thaliana At3g02770, At5g16450, At5g56260; Bacillus subtilis subsp. subtilis str. 168 yisK]
   note: natural substrates
   ids: KEGG R00995; MetaCyc RXN-7746; BRENDA BS390752
6. (2R,3R)-2,3-dihydroxy-3-methylpentanoate = 3-methyl-2-oxopentanoate + H2O
   enzyme: dihydroxy-acid dehydratase (EC 4.2.1.9) [Saccharomyces cerevisiae S288C ILV3; Escherichia coli K-12 ilvD; Arabidopsis thaliana DHAD; Bacillus subtilis subsp. subtilis str. 168 ilvD]
   note: natural substrates
   ids: KEGG R05070; MetaCyc DIHYDROXYMETVALDEHYDRAT-RXN; BRENDA BS453486
7. (R)-2,3-dihydroxy-3-methylpentanoate + NADP+ = H+ + (S)-2-aceto-2-hydroxybutanoate + NADPH
   enzyme: ketol-acid reductoisomerase [NAD(P)+] (EC 1.1.1.383); ketol-acid reductoisomerase (NADP+) (EC 1.1.1.86) [Saccharomyces cerevisiae S288C ILV5; Escherichia coli K-12 ilvC; Arabidopsis thaliana At3g58610; Bacillus subtilis subsp. subtilis str. 168 ilvC]
   note: natural substrates
   ids: MetaCyc ACETOOHBUTREDUCTOISOM-RXN,RXN-16062; BRENDA BS460291
Gene names in square brackets are Swiss-Prot proteins with that EC number.

Pathway: L-isoleucine biosynthesis III (MetaCyc pathway; reactions matched in BKMS-react)